MNXR110453: S-adenosyl-L-methionine:13-deoxycarminomycin 4-O-methyltransferase

Reaction: S-adenosyl-L-homocysteine + H(+) + 13-deoxydaunorubicin = S-adenosyl-L-methionine + 13-deoxycarminomycin
Mass and charge balanced.
EC numbers: 2.1.1.292 (carminomycin 4-O-methyltransferase)

The same reaction in each source database:
- KEGG R06687 (S-adenosyl-L-methionine:13-deoxycarminomycin 4-O-methyltransferase): 13-Deoxycarminomycin + S-Adenosyl-L-methionine <=> 13-Deoxydaunorubicin + S-Adenosyl-L-homocysteine
- MetaCyc RXN-14826: S-adenosyl-L-methionine + 13-deoxycarminomycin => 13-deoxydaunorubicin + S-adenosyl-L-homocysteine + H+
- ModelSEED rxn39752 (S-adenosyl-L-methionine:13-deoxycarminomycin O-methyltransferase): S-Adenosyl-L-methionine + 13-Deoxycarminomycin = S-Adenosyl-homocysteine + H+ + Feudomycin A
